# mmu-miR-143-3p

Organism: Mus musculus
Source: miRTarBase
Content: experimentally tested microRNA to target interactions; genes are those of the organism named

Repressed targets with strong evidence (12):
- Col5a2 (collagen, type V, alpha 2): Luciferase reporter assay, Mass spectrometry; PMID 32188276
- Dnmt3a (DNA methyltransferase 3A): Luciferase reporter assay, Immunoblot; PMID 25491368
- Elk1 (ETS transcription factor ELK1): Immunohistochemistry, In situ hybridization, Luciferase reporter assay, qRT-PCR, Western blot (site UCUCCAGUUAGCCAUCUCA, GGAGUGGGUAAGACAUCUCA); PMID 19578358
- Igfbp5 (insulin-like growth factor binding protein 5): Luciferase reporter assay, qRT-PCR (site UCAUUUCAUCUCAUUUUAG); PMID 24855947
- Kras (Kras proto-oncogene, GTPase): ChIP-seq, Luciferase reporter assay, Microarray, qRT-PCR, Western blot; PMID 21159816
- Map3k7 (mitogen-activated protein kinase kinase kinase 7): Immunoblot, Luciferase reporter assay, qRT-PCR (site UCAUCUCA); PMID 26391398
- Npy (neuropeptide Y): Luciferase reporter assay, qRT-PCR (site UCAUCUCAUCUCA); PMID 37761913
- Prkce (protein kinase C, epsilon): qRT-PCR, Luciferase reporter assay, Western blot; PMID 20351064
- Ptn (pleiotrophin): Luciferase reporter assay, qRT-PCR, Western blot (site TCCTGGCATTGATTTTCATCTTG, TCCTGGCATTGATTTTCAAATTG ); PMID 21945314
- Rreb1 (ras responsive element binding protein 1): ChIP-seq, Luciferase reporter assay, Microarray, qRT-PCR, Western blot; PMID 21159816
- Sox2 (SRY (sex determining region Y)-box 2): Immunofluorescence, Immunoprecipitaion (IP), In situ hybridization, Luciferase reporter assay, Western blotting (site CCTGAGCCCCTACCCCCGCCCCCATCTCATCCTCCTCT); PMID 33859759
- Vcan (versican): qRT-PCR, Luciferase reporter assay, Western blot (site GTGCTTCACTCACACGACGA, GTGCTTCACTCATCATTTCA); PMID 20489207

Weak evidence from HITS-CLIP, PMID 21258322 (4):
- Acnat1 (acyl-coenzyme A amino acid N-acyltransferase 1)
- Egln2 (egl-9 family hypoxia-inducible factor 2)
- Gas2l3 (growth arrest-specific 2 like 3)
- Zfp488 (zinc finger protein 488)

Weak evidence from HITS-CLIP, PMID 23142080 (4):
Crebzf, Mapk8, Nav1, Zyg11b

Weak evidence from HITS-CLIP, PMID 23597149 (1):
- Myo5c (myosin VC)

Weak evidence from HITS-CLIP, PMID 25083871 (2):
Ogfrl1, Ptpn3
